N-(2-cyclohexyloxy-4-nitrophenyl)methanesulfonamide
Gallus gallus, Comparative Toxicogenomics Database, MeSH C080955

Interactions in context:
- N-(2-cyclohexyloxy-4-nitrophenyl)methanesulfonamide inhibits the reaction [Tetrachlorodibenzodioxin results in increased expression of NPPB mRNA] (PMID 24658325)
